Regulator: KMT2D (lysine methyltransferase 2D)
Species: Homo sapiens
Database: CollecTRI2
Regulator class: DNA-binding transcription factor
Content: signed links from curated resources and from text mining of abstracts (ExTRI2); counts in brackets are statements of an increase or a decrease

Activated targets (27):
- CTNNB1 (catenin beta 1): ExTRI2 (3 up, 0 down); PMID 35477537
- SOCS1 (suppressor of cytokine signaling 1): ExTRI2; PMID 37523130
- ESR1 (estrogen receptor 1): ExTRI2 (2 up, 1 down); PMID 31282990, 28486103, 16603732, 30943409
- RASD1 (ras related dexamethasone induced 1): ExTRI2 (2 up, 0 down); PMID 35938163
- MMP13 (matrix metallopeptidase 13): ExTRI2; PMID 32599142
- PTEN (phosphatase and tensin homolog): ExTRI2; PMID 31100540
- VEGFA (vascular endothelial growth factor A): ExTRI2 (3 up, 0 down); PMID 36947365
- CALB2 (calbindin 2): ExTRI2; PMID 37287122
- CTSD (cathepsin D): ExTRI2; PMID 16603732
- TFF1 (trefoil factor 1): ExTRI2; PMID 16603732
- TFAP2A (transcription factor AP-2 alpha): ExTRI2; PMID 19047629
- CEBPB (CCAAT enhancer binding protein beta): ExTRI2; PMID 29663555
- PER2 (period circadian regulator 2): ExTRI2 (2 up, 0 down); PMID 32243837
- KHDRBS2 (KH RNA binding domain containing, signal transduction associated 2): ExTRI2 (2 up, 0 down); PMID 34127651
- KLLN (killin, p53 regulated DNA replication inhibitor): ExTRI2 (3 up, 0 down); PMID 38015024
- BCL6 (BCL6 transcription repressor): ExTRI2; PMID 29861161
- DNMT3A (DNA methyltransferase 3 alpha): ExTRI2; PMID 29861161
- MMP9 (matrix metallopeptidase 9): ExTRI2; PMID 32599142
- PROM1 (prominin 1): ExTRI2; PMID 35477537
- SLC10A1 (solute carrier family 10 member 1): ExTRI2; PMID 21330447
- ABCB11 (ATP binding cassette subfamily B member 11): ExTRI2 (2 up, 0 down); PMID 31549733, 21330447
- GHRH (growth hormone releasing hormone): ExTRI2 (2 up, 0 down); PMID 33431871
- IL6 (interleukin 6): ExTRI2; PMID 36924677
- SGK1 (serum/glucocorticoid regulated kinase 1): ExTRI2; PMID 37523130
- PPARG (peroxisome proliferator activated receptor gamma): ExTRI2 (3 up, 0 down); PMID 27806304, 36093518, 29663555
- NR1H4 (nuclear receptor subfamily 1 group H member 4): ExTRI2 (2 up, 0 down); PMID 19556342, 31549733
- MMP3 (matrix metallopeptidase 3): ExTRI2; PMID 32599142

Repressed targets (15):
- AKT1 (AKT serine/threonine kinase 1): ExTRI2; PMID 36701842, 29269867
- ALPI (alkaline phosphatase, intestinal): ExTRI2; PMID 20808952
- ATOH1 (atonal bHLH transcription factor 1): ExTRI2; PMID 37822508
- EGFR (epidermal growth factor receptor): ExTRI2; PMID 36525973
- ERBB2 (erb-b2 receptor tyrosine kinase 2): ExTRI2; PMID 36525973
- IGFBP5 (insulin like growth factor binding protein 5): ExTRI2; PMID 33086062
- KLF4 (KLF transcription factor 4): ExTRI2 (1 up, 2 down); PMID 29269867
- LIFR (LIF receptor subunit alpha): ExTRI2 (1 up, 2 down); PMID 29269867
- MYC (MYC proto-oncogene, bHLH transcription factor): ExTRI2; PMID 36596519, 37822508
- NCOR2 (nuclear receptor corepressor 2): ExTRI2 (1 up, 1 down); PMID 37961118
- SOX2 (SRY-box transcription factor 2): ExTRI2; PMID 36701842, 37822508
- SOX9 (SRY-box transcription factor 9): ExTRI2; PMID 31557133
- STAG2 (STAG2 cohesin complex component): ExTRI2; PMID 31100540
- TGFB1 (transforming growth factor beta 1): ExTRI2; PMID 37822508
- TP53 (tumor protein p53): ExTRI2 (1 up, 1 down); PMID 31100540, 20808952

Targets with no sign in the literature, given a positive sign by the database's default rules (36):
- ACE2 (angiotensin converting enzyme 2): ExTRI2; PMID 37410700
- PTGS1 (prostaglandin-endoperoxide synthase 1): TRRUST; PMID 19570036
- LFNG (LFNG O-fucosylpeptide 3-beta-N-acetylglucosaminyltransferase): ExTRI2; PMID 36701842
- DDIT4 (DNA damage inducible transcript 4): ExTRI2; PMID 37142882
- SLC2A3 (solute carrier family 2 member 3): ExTRI2; PMID 30337373, 35281840
- SNAI2 (snail family transcriptional repressor 2): ExTRI2; PMID 33291558
- NR0B2 (nuclear receptor subfamily 0 group B member 2): ExTRI2; PMID 31549733
- HOXC6 (homeobox C6): TRRUST; PMID 21683083
- HBB (hemoglobin subunit beta): ExTRI2, GEREDB; PMID 17707229, 31282990
- RUNX2 (RUNX family transcription factor 2): ExTRI2; PMID 27732873
- UCP1 (uncoupling protein 1): ExTRI2; PMID 28398509
- TNFRSF14 (TNF receptor superfamily member 14): ExTRI2; PMID 26366710
- KDM1A (lysine demethylase 1A): ExTRI2; PMID 33738331
- ATF1 (activating transcription factor 1): ExTRI2; PMID 36701842
- ZEB1 (zinc finger E-box binding homeobox 1): ExTRI2; PMID 33291558
- ALOX12B (arachidonate 12-lipoxygenase, 12R type): ExTRI2; PMID 34890228
- MYO1F (myosin IF): ExTRI2; PMID 28933623
- FOXP3 (forkhead box P3): ExTRI2; PMID 36741385
- PIK3IP1 (phosphoinositide-3-kinase interacting protein 1): ExTRI2; PMID 36701842
- SCNN1A (sodium channel epithelial 1 subunit alpha): ExTRI2; PMID 32139118
- CD274 (CD274 molecule): ExTRI2; PMID 35149558
- KRT23 (keratin 23): ExTRI2; PMID 30990809
- SOCS3 (suppressor of cytokine signaling 3): ExTRI2; PMID 26366710
- BCL2 (BCL2 apoptosis regulator): ExTRI2; PMID 33786580
- TNFAIP3 (TNF alpha induced protein 3): ExTRI2; PMID 26366710
- ALOX12 (arachidonate 12-lipoxygenase, 12S type): ExTRI2; PMID 34890228
- ITGB7 (integrin subunit beta 7): ExTRI2; PMID 31816409
- SHOX2 (SHOX homeobox 2): ExTRI2; PMID 31557133
- KRT14 (keratin 14): ExTRI2; PMID 30990809
- CD40 (CD40 molecule): ExTRI2; PMID 26366710
- PROX1 (prospero homeobox 1): ExTRI2; PMID 34492084
- TWIST1 (twist family bHLH transcription factor 1): ExTRI2; PMID 33291558
- ALOXE3 (arachidonate epidermal lipoxygenase 3): ExTRI2; PMID 34890228
- SIRT4 (sirtuin 4): ExTRI2; PMID 36701842
- RAC3 (Rac family small GTPase 3): ExTRI2; PMID 30990809
- FOXP4 (forkhead box P4): ExTRI2; PMID 36701842
